Pathway figure: The biosynthetic pathway of grape proanthocyanidins starting with chalcone
Paper: Characterization of Flavan-3-ols and Expression of MYB and Late Pathway Genes Involved in Proanthocyanidin Biosynthesis in Foliage of Vitis bellula. Yue Zhu, et al. Metabolites. 2013 Mar;3(1):185-203. PMC3901255, F1

Caption: The biosynthetic pathway of grape proanthocyanidins starting with chalcone. CHI: chalcone isomerase; F3H, flavanone-3-hydroxylase; F3'H, flavonoid 3'-hydroxylase; F3'5'H, flavonoid 3',5'-hydroxylase; DFR, dihydroflavonol reductase; LAR, leucoanthocyanidin reductase; ANS, anthocyanidin synthase; ANR, anthocyanidin reductase.
